SNTB2: innate immunity interactions
Curated in InnateDB. Organism: Homo sapiens.

SNTB2 interacts with ELAVL1 (physical association; SNTB2 rna). anti bait coimmunoprecipitation, epithelial cell, cervical cancer cell line, PMID 19322201